Gaspari2019 - iEG158_mpn genome-scale metabolic model of Mycoplasma pneumoniae strain M129 (BioModels MODEL1912060001): genome-scale metabolic model of Mycoplasmoides pneumoniae M129
Genome-scale constraint-based model of Mycoplasma pneumoniae strain M129 metabolism and membrane formation, including detailed lipid pathways.

The model has 489 reactions, 442 metabolites and 156 genes. Metabolites by compartment: cytosol 347, extra_organism 95.

Subsystems (reactions, genes):
- Reactions with no subsystem: 278, 121
- Transport reactions: 118, 38
- Exchange and demand reactions: 93, 0

Biomass reaction biomass production (Mpn): 5.70175 ((3) galactosyl)-((3) glucosyl)-β-diacylglycerol(n-C16:0) [cytosol] + 0.12248 ((3) galactosyl)-((3) glucosyl)-β-diacylglycerol(n-C16:1) [cytosol] + 0.236267 ((3) galactosyl)-((3) glucosyl)-β-diacylglycerol(n-C18:0) [cytosol] + 3.94711 ((3) galactosyl)-((3) glucosyl)-β-diacylglycerol(n-C18:1) [cytosol] + 2.0178 ((3) galactosyl)-((3) glucosyl)-β-diacylglycerol(n-C18:2) [cytosol] + 0.0833 5-Formyltetrahydrofolate [cytosol] + 0.0025 Acyl carrier protein [cytosol] + 13.374 Protein (Mpn) [cytosol] + 1.679 RNA [cytosol] + 1.651 Adenosine [cytosol] + 8.187 L-Alanine [cytosol] + 0.083 S-Adenosyl-L-methionine [cytosol] + 3.261 L-Arginine [cytosol] + 0.045 L-Asparagine [cytosol] + 7.765 L-Aspartate [cytosol] + 0.083 CDPcholine C14H25N4O11P2 [cytosol] + 88.6677 Cholesterol [extra_organism] + 0.083 Coenzyme A [cytosol] + 0.056 L-Cysteine [cytosol] + 0.419 Cytidine [cytosol] + 1.401 DNA [cytosol] + 0.083 Flavin adenine dinucleotide oxidized [cytosol] + 139.8 D-Glucose 6-phosphate [cytosol] + 0.245 L-Glutamine [cytosol] + 15.543 L-Glutamate [cytosol] + 7.683 Glycine [cytosol] + 1.381 Guanosine [cytosol] + 2.018 L-Histidine [cytosol] + 1.548 L-Isoleucine [cytosol] + 17.761 L-Leucine [cytosol] + 1.451 L-Lysine [cytosol] + 1.142 L-Methionine [cytosol] + 0.0833 Nicotinamide adenine dinucleotide phosphate [cytosol] + 0.0833 Nicotinamide adenine dinucleotide phosphate - reduced [cytosol] + 6.34287 Phosphatidylcholine(16:0/16:0) [cytosol] + 0.249845 Phosphatidylcholine(16:1(9Z)/16:1(9Z)) [cytosol] + 4.73827 Phosphatidylcholine(18:0/18:0) [cytosol] + 0.976899 Phosphatidylcholine(18:1(9Z)/18:1(9Z)) [cytosol] + 0.319116 Phosphatidylcholine(18:2(9Z,12Z)/18:2(9Z,12Z)) [cytosol] + 30.5697 Phosphatidylglycerol (dihexadecanoyl, n-C16:0) [cytosol] + 0.658709 Phosphatidylglycerol(16:1(9Z)/16:1(3E)) [cytosol] + 1.21583 Phosphatidylglycerol (dioctadecanoyl, n-C18:0) [cytosol] + 20.3684 Phosphatidylglycerol (dioctadec-11-enoyl, n-C18:1) [cytosol] + 10.4422 phosphatidylglycerol (n-C18:2) [cytosol] + 4.268 L-Phenylalanine [cytosol] + 34.614 Phosphate [cytosol] + 5.6975 L-Proline [cytosol] + 0.0833 Pyridoxal 5'-phosphate [cytosol] + 2.668 L-Serine [cytosol] + 3.27718 Sphingomyelin C16:0 [cytosol] + 1.64797 Sphingomyelin C16:1 [cytosol] + 19.5243 Sphingomyelin C18:0 [cytosol] + 1.49408 Sphingomyelin C18:1 [cytosol] + 1.48637 Sphingomyelin C18:2 [cytosol] + 1.38621 Sphingomyelin C20:0 [cytosol] + 1.2012 Sphingomyelin C20:4 [cytosol] + 0.0833 Thiamin diphosphate [cytosol] + 2.074 L-Threonine [cytosol] + 1.035 Thymidine [cytosol] + 1.553 L-Tryptophan [cytosol] + 1.138 L-Tyrosine [cytosol] + 2.327 L-Valine [cytosol] => 1000 Biomass [cytosol]